Increased, Chromosome misseggregation
Key event 696, AOP-Wiki

Level of organisation: Cellular
Cell type: egg cell
Component: process chromosome segregation (GO:0007059), action abnormal
Upstream events: Upregulated, Spindle assembly checkpoint protein Mad2-oocyte
Downstream events: Reduced, Reproductive Success

Part of:
- Cyclooxygenase inhibition leading to reproductive dysfunction via interference with spindle assembly checkpoint (AOP 103, as key event)